Pathway figure: Traditional Chinese medicine for colorectal cancer treatment: potential targets and mechanisms of action
Paper: Traditional Chinese medicine for colorectal cancer treatment: potential targets and mechanisms of action. Jin-Fang Chen, et al. Chin Med. 2023;18:14. PMC9923939, F5
Possible Homo sapiens genes, matched automatically to the figure's text: TGFA, AR, EGF, EGFR, GAB1, SRC, BAX, STAT3, PTEN, BAD, GSK3B, MTOR
Possible Mus musculus genes, matched automatically to the figure's text: Tgfa, Ar, Egf, Egfr, Gab1, Src, ras, Bax, Stat3, Pten, Bad, Gsk3b, Mtor

Caption: The active compounds of TCM act on the EGFR signaling pathway. The figure was created by Figdraw (https://www.figdraw.com/static/index.html#/)
